A KEGG ortholog group

[Reactions catalysed]
3-Hydroxyphenylacetate + Oxygen + NADPH + H+ <=> Homogentisate + NADP+ + H2O (R02517)

[Pathways]
Styrene degradation (map00643)
Microbial metabolism in diverse environments (map01120)

[Functional classification]
KEGG Orthology (KO) > Brite Hierarchies > Protein families: metabolism > Cytochrome P450
Enzymes > 1. Oxidoreductases > 1.14  Acting on paired donors, with incorporation or reduction of molecular oxygen > 1.14.13  With NADH or NADPH as one donor, and incorporation of one atom of oxygen into the other donor > 1.14.13.63  this ortholog
Cytochrome P450 > Cytochrome P450, fungi type > CYP504 family

Name of this ortholog: 3-hydroxyphenylacetate 6-hydroxylase
KEGG ortholog K10438
Symbol: PHACB, CYP504B1
EC: 1.14.13.63

[Cross-references]
COG: COG2124
GO: 0047094

[References]
Ferrer-Sevillano F and Fernandez-Canon JM. Novel phacB-encoded cytochrome P450 monooxygenase from Aspergillus nidulans with 3-hydroxyphenylacetate 6-hydroxylase and 3,4-dihydroxyphenylacetate 6-hydroxylase activities. Eukaryot Cell 6:514-20 (2007) doi:10.1128/EC.00226-06
